MNXR206125: reaction in the MetaNetX namespace

Reaction: Neoprontosil [side 1] = Neoprontosil [side 2]
Mass and charge balanced. Transport between compartments.
Compounds:
- Neoprontosil (MNXM1560686; vmhM:neopront), C18H14N4O10S3, charge -2, SMILES CC([O-])=NC1=C(S(=O)(=O)[O-])C=C2C=C(S(=O)(=O)O)/C(=N\NC3=CC=C(S(N)(=O)=O)C=C3)C(=O)C2=C1

The same reaction in each source database:
- VMH NEOPRONTtex: Neoprontosil [extracellular] => Neoprontosil [periplasm]
